Kinetic measurements of one enzymatic reaction
Blastobacter sp.: maleimide hydrolase (EC 3.5.2.16). Source: Imidase, a dihydropyrimidinase-like enzyme involved in the metabolism of cyclic imides (PMID 9030755).
  forward direction; rate law Michaelis-Menten; pH 7.5, 30 °C; Vmax 0.09667 mol s^-1 g^-1, Vmax/Km(Maleimide) 283.3 l g^-1 s^-1, Km(Maleimide) 0.00034 M, concentration(Maleimide) 0 to 0.02 M

Reaction: H2O + Maleimide <-> Maleamate (SABIO-RK)